MNXR203514: reaction in the MetaNetX namespace

Reaction: holo-[peptidyl-carrier protein] (MNXM1090317) + 2 holo-[ACP] (MNXM1091285) + 2 NADP(+) (MNXM5) + (2S)-2,6-bis[(3R)-3-isocyanobutanamido]hexan-1-ol (MNXM745248) = 2 (3R)-3-isocyanylbutanoyl-[ACP] (MNXM1563401) + L-lysyl-[peptidyl-carrier protein] (MNXM1563499) + 2 NADPH (MNXM738702)
Not balanced or not checked.
Compounds:
- holo-[peptidyl-carrier protein] (MNXM1090317; rheaG:11480)
- holo-[ACP] (MNXM1091285; rheaG:9685)
- NADP(+) (MNXM5; chebi:58349), C21H25N7O17P3, charge -3, SMILES NC(=O)C1=CC=C[N+]([C@@H]2O[C@H](COP(=O)([O-])OP(=O)([O-])OC[C@H]3O[C@@H](N4C=NC5=C4N=CN=C5N)[C@H](OP(=O)([O-])[O-])[C@@H]3O)[C@@H](O)[C@H]2O)=C1
- (2S)-2,6-bis[(3R)-3-isocyanobutanamido]hexan-1-ol (MNXM745248; chebi:194108), C16H26N4O3, charge 0, SMILES [C-]#[N+][C@H](C)CC(=O)NCCCC[C@@H](CO)NC(=O)C[C@@H](C)[N+]#[C-]
- (3R)-3-isocyanylbutanoyl-[ACP] (MNXM1563401; rheaG:18456)
- L-lysyl-[peptidyl-carrier protein] (MNXM1563499; rheaG:19819)
- NADPH (MNXM738702; chebi:57783), C21H26N7O17P3, charge -4, SMILES NC(=O)C1=CN([C@@H]2O[C@H](COP(=O)([O-])OP(=O)([O-])OC[C@H]3O[C@@H](N4C=NC5=C4N=CN=C5N)[C@H](OP(=O)([O-])[O-])[C@@H]3O)[C@@H](O)[C@H]2O)C=CC1

The same reaction in each source database:
- Rhea 82171: L-lysyl-[peptidyl-carrier protein] + 2 (3R)-3-isocyanylbutanoyl-[ACP] + 2 NADPH = (2S)-2,6-bis[(3R)-3-isocyanobutanamido]hexan-1-ol + holo-[peptidyl-carrier protein] + 2 holo-[ACP] + 2 NADP(+)
